Receptor: PLXNB1
Organism: Homo sapiens
Protein name: Plexin-B1

Ligands in cell-cell communication lists:
- SEMA4D (Semaphorin-4D): listed by Baccin 2019 (via LIANA), CellChatDB (via LIANA), CellChatDB v2, CellPhoneDB v5, CellTalkDB, Cellinker (via LIANA), ConnectomeDB2025, EMBRACE (via LIANA), HPMR (via LIANA), ICELLNET (via LIANA), ICELLNET v2, LIANA consensus, LRdb, NicheNet v1, NicheNet v2, OmniPath ligrecextra, Ramilowski 2015, connectomeDB2020, iTALK; SEMA4 signalling; cell-cell contact; Signaling by Semaphorin; ligand-receptor; Semaphorin; plasma membrane ligand; literature supported; stimulation; PMID 27533782, 22325954, 11245885, 10520995, 12198496, 11937491, 17244710, 22189792, 24043639, 20877282
- SEMA4A (Semaphorin-4A): listed by CellChatDB (via LIANA), CellChatDB v2, CellTalkDB, Cellinker (via LIANA), ConnectomeDB2025, ICELLNET (via LIANA), ICELLNET v2, LIANA consensus, LRdb, NicheNet v2, OmniPath ligrecextra, connectomeDB2020; SEMA4 signalling; cell-cell contact; Semaphorin; plasma membrane ligand; PMID 27533782, 29981480, 20043131, 31236543, 24043639, 17318185, 26633812
- SEMA4C (Semaphorin-4C): listed by Cellinker (via LIANA), NicheNet v2
- MET (Hepatocyte growth factor receptor): listed by Cellinker (via LIANA)
- SEMA3C (Semaphorin-3C): listed by ConnectomeDB2025; PMID 29348142
- SEMA4B (Semaphorin-4B): listed by NicheNet v2
- SEMA4G (Semaphorin-4G): listed by NicheNet v2